Mycotoxin biosynthesis in Penicillium ochrochloron (part 2 of 2)

Class: Mycotoxin biosynthesis

Member: Cytochrome P450 monooxygenase ptmG, gene ptmL, UniProt A0A140JWU1, EC 1.-.-.-
  Cofactors: heme
  Location: Membrane; Multi-pass membrane protein
  Function: Cytochrome P450 monooxygenase; part of the gene cluster that mediates the biosynthesis of the indole diterpenes penitrems (PubMed:25831977). Within the pathway, ptmL catalyzes the epoxidation of penitrem D and C to yield penitrem B and F, respectively (PubMed:25831977). The geranylgeranyl diphosphate (GGPP) synthase ptmG catalyzes the first step in penitrem biosynthesis via conversion of farnesyl pyrophosphate and isopentyl pyrophosphate into geranylgeranyl pyrophosphate (GGPP). Condensation of indole-3-glycerol phosphate with GGPP by ptmC then forms 3-geranylgeranylindole (3-GGI). The FAD-dependent monooxygenase ptmM performs epoxidation of 3-GGI to yield 13,14-epoxy-3-GGI. The terpene cyclase ptmB then produces emindole SB via cyclization of 13,14-epoxy-3-GGI which is further epoxidated by ptmM to yield 30,40-epoxyemindole SB. The terpene cyclase ptmA then catalyzes tetrahydropyran (THP) ring formation to form paspaline. Paspaline is subsequently converted to 13-desoxypaxilline by ptmP, the latter being then converted to paxilline by ptmQ. Paxilline is converted to beta-paxitriol via C-10 ketoreduction by the short-chain dehydrogenase ptmH which can be monoprenylated at the C-20 by the indole diterpene prenyltransferase ptmD. A two-step elimination (acetylation and elimination) process performed by the O-acetyltransferase ptmV and ptmI leads to the production of the prenylated form of penijanthine. The FAD-linked oxidoreductase ptmO then converts the prenylated form of penijanthine into PC-M5 which is in turn transformed into PC-M4 by the aromatic dimethylallyltransferase ptmE. Five sequential oxidative transformations performed by the cytochrome P450 monooxygenases ptmK, ptmU, ptmL, ptmN and ptmJ yield the various penitrem compounds. PtmK, ptmU and ptmM are involved in the formation of the key bicyclic ring of penitrem C via the formation of the intermediates secopenitrem D and penitrem D. PtmL catalyzes the epoxidation of penitrem D and C to yield penitrem B and F, respectively. PtmJ catalyzes the last benzylic hydroxylation to convert penitrem B to prenitrem E and penitrem F to penitrem A (Probable).
  Evidence for the pathway: experimental (PMID:25831977)
Member: FAD-dependent monooxygenase ptmM, gene ptmM, UniProt A0A140JWT1, EC 1.-.-.-
  Cofactors: FAD
  Location: Membrane; Single-pass membrane protein
  Function: FAD-dependent monooxygenase; part of the gene cluster that mediates the biosynthesis of the indole diterpenes penitrems (PubMed:25831977). Within the pathway, ptmM catalyzes two epodixation steps, the first one converting 3-geranylgeranylindole (3-GGI) into 13,14-epoxy-3-GGI and the second one converting emindole SB into 30,40-epoxyemindole SB (By similarity). The geranylgeranyl diphosphate (GGPP) synthase ptmG catalyzes the first step in penitrem biosynthesis via conversion of farnesyl pyrophosphate and isopentyl pyrophosphate into geranylgeranyl pyrophosphate (GGPP). Condensation of indole-3-glycerol phosphate with GGPP by ptmC then forms 3-geranylgeranylindole (3-GGI). The FAD-dependent monooxygenase ptmM performs epoxidation of 3-GGI to yield 13,14-epoxy-3-GGI. The terpene cyclase ptmB then produces emindole SB via cyclization of 13,14-epoxy-3-GGI which is further epoxidated by ptmM to yield 30,40-epoxyemindole SB. The terpene cyclase ptmA then catalyzes tetrahydropyran (THP) ring formation to form paspaline. Paspaline is subsequently converted to 13-desoxypaxilline by ptmP, the latter being then converted to paxilline by ptmQ. Paxilline is converted to beta-paxitriol via C-10 ketoreduction by the short-chain dehydrogenase ptmH which can be monoprenylated at the C-20 by the indole diterpene prenyltransferase ptmD. A two-step elimination (acetylation and elimination) process performed by the O-acetyltransferase ptmV and ptmI leads to the production of the prenylated form of penijanthine. The FAD-linked oxidoreductase ptmO then converts the prenylated form of penijanthine into PC-M5 which is in turn transformed into PC-M4 by the aromatic dimethylallyltransferase ptmE. Five sequential oxidative transformations performed by the cytochrome P450 monooxygenases ptmK, ptmU, ptmL, ptmN and ptmJ yield the various penitrem compounds. PtmK, ptmU and ptmM are involved in the formation of the key bicyclic ring of penitrem C via the formation of the intermediates secopenitrem D and penitrem D. PtmL catalyzes the epoxidation of penitrem D and C to yield penitrem B and F, respectively. PtmJ catalyzes the last benzylic hydroxylation to convert penitrem B to prenitrem E and penitrem F to penitrem A (Probable).
  Evidence for the pathway: experimental (PMID:25831977)
Member: Monooxygenase ptmN, gene ptmN, UniProt A0A140JWS7, EC 1.-.-.-
  Cofactors: FAD
  Function: Monooxygenase; part of the gene cluster that mediates the biosynthesis of the indole diterpenes penitrems (PubMed:25831977). Within the pathway, ptmN is able to convert penitrem D and B into penitrem C and F, respectively (PubMed:25831977). The geranylgeranyl diphosphate (GGPP) synthase ptmG catalyzes the first step in penitrem biosynthesis via conversion of farnesyl pyrophosphate and isopentyl pyrophosphate into geranylgeranyl pyrophosphate (GGPP). Condensation of indole-3-glycerol phosphate with GGPP by ptmC then forms 3-geranylgeranylindole (3-GGI). The FAD-dependent monooxygenase ptmM performs epoxidation of 3-GGI to yield 13,14-epoxy-3-GGI. The terpene cyclase ptmB then produces emindole SB via cyclization of 13,14-epoxy-3-GGI which is further epoxidated by ptmM to yield 30,40-epoxyemindole SB. The terpene cyclase ptmA then catalyzes tetrahydropyran (THP) ring formation to form paspaline. Paspaline is subsequently converted to 13-desoxypaxilline by ptmP, the latter being then converted to paxilline by ptmQ. Paxilline is converted to beta-paxitriol via C-10 ketoreduction by the short-chain dehydrogenase ptmH which can be monoprenylated at the C-20 by the indole diterpene prenyltransferase ptmD. A two-step elimination (acetylation and elimination) process performed by the O-acetyltransferase ptmV and ptmI leads to the production of the prenylated form of penijanthine. The FAD-linked oxidoreductase ptmO then converts the prenylated form of penijanthine into PC-M5 which is in turn transformed into PC-M4 by the aromatic dimethylallyltransferase ptmE. Five sequential oxidative transformations performed by the cytochrome P450 monooxygenases ptmK, ptmU, ptmL, ptmN and ptmJ yield the various penitrem compounds. PtmK, ptmU and ptmM are involved in the formation of the key bicyclic ring of penitrem C via the formation of the intermediates secopenitrem D and penitrem D. PtmL catalyzes the epoxidation of penitrem D and C to yield penitrem B and F, respectively. PtmJ catalyzes the last benzylic hydroxylation to convert penitrem B to prenitrem E and penitrem F to penitrem A (Probable).
  Evidence for the pathway: experimental (PMID:25831977)
Member: FAD-linked oxidoreductase ptmO, gene ptmO, UniProt A0A140JWT7, EC 1.1.1.-
  Cofactors: FAD
  Function: FAD-linked oxidoreductase; part of the gene cluster that mediates the biosynthesis of the indole diterpenes penitrems (PubMed:25831977). Within the pathway, ptmO is able to convert the prenylated form of penijanthine into PC-M5 (PubMed:25831977). The geranylgeranyl diphosphate (GGPP) synthase ptmG catalyzes the first step in penitrem biosynthesis via conversion of farnesyl pyrophosphate and isopentyl pyrophosphate into geranylgeranyl pyrophosphate (GGPP). Condensation of indole-3-glycerol phosphate with GGPP by ptmC then forms 3-geranylgeranylindole (3-GGI). The FAD-dependent monooxygenase ptmM performs epoxidation of 3-GGI to yield 13,14-epoxy-3-GGI. The terpene cyclase ptmB then produces emindole SB via cyclization of 13,14-epoxy-3-GGI which is further epoxidated by ptmM to yield 30,40-epoxyemindole SB. The terpene cyclase ptmA then catalyzes tetrahydropyran (THP) ring formation to form paspaline. Paspaline is subsequently converted to 13-desoxypaxilline by ptmP, the latter being then converted to paxilline by ptmQ. Paxilline is converted to beta-paxitriol via C-10 ketoreduction by the short-chain dehydrogenase ptmH which can be monoprenylated at the C-20 by the indole diterpene prenyltransferase ptmD. A two-step elimination (acetylation and elimination) process performed by the O-acetyltransferase ptmV and ptmI leads to the production of the prenylated form of penijanthine. The FAD-linked oxidoreductase ptmO then converts the prenylated form of penijanthine into PC-M5 which is in turn transformed into PC-M4 by the aromatic dimethylallyltransferase ptmE. Five sequential oxidative transformations performed by the cytochrome P450 monooxygenases ptmK, ptmU, ptmL, ptmN and ptmJ yield the various penitrem compounds. PtmK, ptmU and ptmM are involved in the formation of the key bicyclic ring of penitrem C via the formation of the intermediates secopenitrem D and penitrem D. PtmL catalyzes the epoxidation of penitrem D and C to yield penitrem B and F, respectively. PtmJ catalyzes the last benzylic hydroxylation to convert penitrem B to prenitrem E and penitrem F to penitrem A (Probable).
  Evidence for the pathway: experimental (PMID:25831977)
Member: Cytochrome P450 monooxygenase ptmP, gene ptmP, UniProt A0A140JWT4, EC 1.-.-.-
  Cofactors: heme
  Location: Membrane; Single-pass membrane protein
  Function: Cytochrome P450 monooxygenase; part of the gene cluster that mediates the biosynthesis of the indole diterpenes penitrems (PubMed:25831977). Within the pathway, ptmP catalyzes oxidative elimination of the pendant methyl group at C-12 of paspaline and generates the C-10 ketone to yield 13-desoxypaxilline (PubMed:25831977). The geranylgeranyl diphosphate (GGPP) synthase ptmG catalyzes the first step in penitrem biosynthesis via conversion of farnesyl pyrophosphate and isopentyl pyrophosphate into geranylgeranyl pyrophosphate (GGPP). Condensation of indole-3-glycerol phosphate with GGPP by ptmC then forms 3-geranylgeranylindole (3-GGI). The FAD-dependent monooxygenase ptmM performs epoxidation of 3-GGI to yield 13,14-epoxy-3-GGI. The terpene cyclase ptmB then produces emindole SB via cyclization of 13,14-epoxy-3-GGI which is further epoxidated by ptmM to yield 30,40-epoxyemindole SB. The terpene cyclase ptmA then catalyzes tetrahydropyran (THP) ring formation to form paspaline. Paspaline is subsequently converted to 13-desoxypaxilline by ptmP, the latter being then converted to paxilline by ptmQ. Paxilline is converted to beta-paxitriol via C-10 ketoreduction by the short-chain dehydrogenase ptmH which can be monoprenylated at the C-20 by the indole diterpene prenyltransferase ptmD. A two-step elimination (acetylation and elimination) process performed by the O-acetyltransferase ptmV and ptmI leads to the production of the prenylated form of penijanthine. The FAD-linked oxidoreductase ptmO then converts the prenylated form of penijanthine into PC-M5 which is in turn transformed into PC-M4 by the aromatic dimethylallyltransferase ptmE. Five sequential oxidative transformations performed by the cytochrome P450 monooxygenases ptmK, ptmU, ptmL, ptmN and ptmJ yield the various penitrem compounds. PtmK, ptmU and ptmM are involved in the formation of the key bicyclic ring of penitrem C via the formation of the intermediates secopenitrem D and penitrem D. PtmL catalyzes the epoxidation of penitrem D and C to yield penitrem B and F, respectively. PtmJ catalyzes the last benzylic hydroxylation to convert penitrem B to prenitrem E and penitrem F to penitrem A (Probable).
  Evidence for the pathway: experimental (PMID:25831977)
Member: Cytochrome P450 monooxygenase ptmQ, gene ptmQ, UniProt A0A140JWT0, EC 1.-.-.-
  Cofactors: heme
  Location: Membrane; Single-pass membrane protein
  Function: Cytochrome P450 monooxygenase; part of the gene cluster that mediates the biosynthesis of the indole diterpenes penitrems (PubMed:25831977). Within the pathway, ptmQ catalyzes the oxidation of 13-desoxypaxilline to yield paxilline (PubMed:25831977). The geranylgeranyl diphosphate (GGPP) synthase ptmG catalyzes the first step in penitrem biosynthesis via conversion of farnesyl pyrophosphate and isopentyl pyrophosphate into geranylgeranyl pyrophosphate (GGPP). Condensation of indole-3-glycerol phosphate with GGPP by ptmC then forms 3-geranylgeranylindole (3-GGI). The FAD-dependent monooxygenase ptmM performs epoxidation of 3-GGI to yield 13,14-epoxy-3-GGI. The terpene cyclase ptmB then produces emindole SB via cyclization of 13,14-epoxy-3-GGI which is further epoxidated by ptmM to yield 30,40-epoxyemindole SB. The terpene cyclase ptmA then catalyzes tetrahydropyran (THP) ring formation to form paspaline. Paspaline is subsequently converted to 13-desoxypaxilline by ptmP, the latter being then converted to paxilline by ptmQ. Paxilline is converted to beta-paxitriol via C-10 ketoreduction by the short-chain dehydrogenase ptmH which can be monoprenylated at the C-20 by the indole diterpene prenyltransferase ptmD. A two-step elimination (acetylation and elimination) process performed by the O-acetyltransferase ptmV and ptmI leads to the production of the prenylated form of penijanthine. The FAD-linked oxidoreductase ptmO then converts the prenylated form of penijanthine into PC-M5 which is in turn transformed into PC-M4 by the aromatic dimethylallyltransferase ptmE. Five sequential oxidative transformations performed by the cytochrome P450 monooxygenases ptmK, ptmU, ptmL, ptmN and ptmJ yield the various penitrem compounds. PtmK, ptmU and ptmM are involved in the formation of the key bicyclic ring of penitrem C via the formation of the intermediates secopenitrem D and penitrem D. PtmL catalyzes the epoxidation of penitrem D and C to yield penitrem B and F, respectively. PtmJ catalyzes the last benzylic hydroxylation to convert penitrem B to prenitrem E and penitrem F to penitrem A (Probable).
  Evidence for the pathway: experimental (PMID:25831977)
Member: NmrA-like family domain-containing oxidoreductase ptmS, gene ptmS, UniProt A0A140JWT5, EC 1.-.-.-
  Function: NmrA-like family domain-containing oxidoreductase; part of the gene cluster that mediates the biosynthesis of the indole diterpenes penitrems (PubMed:25831977). The function of ptmS within the pathway has still to be determined (Probable). The geranylgeranyl diphosphate (GGPP) synthase ptmG catalyzes the first step in penitrem biosynthesis via conversion of farnesyl pyrophosphate and isopentyl pyrophosphate into geranylgeranyl pyrophosphate (GGPP). Condensation of indole-3-glycerol phosphate with GGPP by ptmC then forms 3-geranylgeranylindole (3-GGI). The FAD-dependent monooxygenase ptmM performs epoxidation of 3-GGI to yield 13,14-epoxy-3-GGI. The terpene cyclase ptmB then produces emindole SB via cyclization of 13,14-epoxy-3-GGI which is further epoxidated by ptmM to yield 30,40-epoxyemindole SB. The terpene cyclase ptmA then catalyzes tetrahydropyran (THP) ring formation to form paspaline. Paspaline is subsequently converted to 13-desoxypaxilline by ptmP, the latter being then converted to paxilline by ptmQ. Paxilline is converted to beta-paxitriol via C-10 ketoreduction by the short-chain dehydrogenase ptmH which can be monoprenylated at the C-20 by the indole diterpene prenyltransferase ptmD. A two-step elimination (acetylation and elimination) process performed by the O-acetyltransferase ptmV and ptmI leads to the production of the prenylated form of penijanthine. The FAD-linked oxidoreductase ptmO then converts the prenylated form of penijanthine into PC-M5 which is in turn transformed into PC-M4 by the aromatic dimethylallyltransferase ptmE. Five sequential oxidative transformations performed by the cytochrome P450 monooxygenases ptmK, ptmU, ptmL, ptmN and ptmJ yield the various penitrem compounds. PtmK, ptmU and ptmM are involved in the formation of the key bicyclic ring of penitrem C via the formation of the intermediates secopenitrem D and penitrem D. PtmL catalyzes the epoxidation of penitrem D and C to yield penitrem B and F, respectively. PtmJ catalyzes the last benzylic hydroxylation to convert penitrem B to prenitrem E and penitrem F to penitrem A (Probable).
  Evidence for the pathway: curator inference (PMID:25831977)
Member: Cytochrome P450 monooxygenase ptmU, gene ptmU, UniProt A0A140JWT6, EC 1.-.-.-
  Cofactors: heme
  Location: Membrane; Single-pass membrane protein
  Function: Cytochrome P450 monooxygenase; part of the gene cluster that mediates the biosynthesis of the indole diterpenes penitrems (PubMed:25831977). Within the pathway, ptmU catalyzes the oxidative transformation of the intermediate secopenitrem D to yield penitrem D (PubMed:25831977). The geranylgeranyl diphosphate (GGPP) synthase ptmG catalyzes the first step in penitrem biosynthesis via conversion of farnesyl pyrophosphate and isopentyl pyrophosphate into geranylgeranyl pyrophosphate (GGPP). Condensation of indole-3-glycerol phosphate with GGPP by ptmC then forms 3-geranylgeranylindole (3-GGI). The FAD-dependent monooxygenase ptmM performs epoxidation of 3-GGI to yield 13,14-epoxy-3-GGI. The terpene cyclase ptmB then produces emindole SB via cyclization of 13,14-epoxy-3-GGI which is further epoxidated by ptmM to yield 30,40-epoxyemindole SB. The terpene cyclase ptmA then catalyzes tetrahydropyran (THP) ring formation to form paspaline. Paspaline is subsequently converted to 13-desoxypaxilline by ptmP, the latter being then converted to paxilline by ptmQ. Paxilline is converted to beta-paxitriol via C-10 ketoreduction by the short-chain dehydrogenase ptmH which can be monoprenylated at the C-20 by the indole diterpene prenyltransferase ptmD. A two-step elimination (acetylation and elimination) process performed by the O-acetyltransferase ptmV and ptmI leads to the production of the prenylated form of penijanthine. The FAD-linked oxidoreductase ptmO then converts the prenylated form of penijanthine into PC-M5 which is in turn transformed into PC-M4 by the aromatic dimethylallyltransferase ptmE. Five sequential oxidative transformations performed by the cytochrome P450 monooxygenases ptmK, ptmU, ptmL, ptmN and ptmJ yield the various penitrem compounds. PtmK, ptmU and ptmM are involved in the formation of the key bicyclic ring of penitrem C via the formation of the intermediates secopenitrem D and penitrem D. PtmL catalyzes the epoxidation of penitrem D and C to yield penitrem B and F, respectively. PtmJ catalyzes the last benzylic hydroxylation to convert penitrem B to prenitrem E and penitrem F to penitrem A (Probable).
  Evidence for the pathway: experimental (PMID:25831977)
Member: O-acetyltransferase ptmV, gene ptmV, UniProt A0A140JWS4, EC 2.3.1.-
  Function: O-acetyltransferase; part of the gene cluster that mediates the biosynthesis of the indole diterpenes penitrems (PubMed:25831977). Within the pathway, ptmV in the two-step elimination (acetylation and elimination) process that leads to the production of the prenylated form of penijanthine (PubMed:25831977). The geranylgeranyl diphosphate (GGPP) synthase ptmG catalyzes the first step in penitrem biosynthesis via conversion of farnesyl pyrophosphate and isopentyl pyrophosphate into geranylgeranyl pyrophosphate (GGPP). Condensation of indole-3-glycerol phosphate with GGPP by ptmC then forms 3-geranylgeranylindole (3-GGI). The FAD-dependent monooxygenase ptmM performs epoxidation of 3-GGI to yield 13,14-epoxy-3-GGI. The terpene cyclase ptmB then produces emindole SB via cyclization of 13,14-epoxy-3-GGI which is further epoxidated by ptmM to yield 30,40-epoxyemindole SB. The terpene cyclase ptmA then catalyzes tetrahydropyran (THP) ring formation to form paspaline. Paspaline is subsequently converted to 13-desoxypaxilline by ptmP, the latter being then converted to paxilline by ptmQ. Paxilline is converted to beta-paxitriol via C-10 ketoreduction by the short-chain dehydrogenase ptmH which can be monoprenylated at the C-20 by the indole diterpene prenyltransferase ptmD. A two-step elimination (acetylation and elimination) process performed by the O-acetyltransferase ptmV and ptmI leads to the production of the prenylated form of penijanthine. The FAD-linked oxidoreductase ptmO then converts the prenylated form of penijanthine into PC-M5 which is in turn transformed into PC-M4 by the aromatic dimethylallyltransferase ptmE. Five sequential oxidative transformations performed by the cytochrome P450 monooxygenases ptmK, ptmU, ptmL, ptmN and ptmJ yield the various penitrem compounds. PtmK, ptmU and ptmM are involved in the formation of the key bicyclic ring of penitrem C via the formation of the intermediates secopenitrem D and penitrem D. PtmL catalyzes the epoxidation of penitrem D and C to yield penitrem B and F, respectively. PtmJ catalyzes the last benzylic hydroxylation to convert penitrem B to prenitrem E and penitrem F to penitrem A (Probable).
  Evidence for the pathway: experimental (PMID:25831977)
